# 12beta-hydroxysteroid:NADP+ 12-oxidoreductase
KEGG reaction R03495

Equation
3alpha,7alpha,12beta-Trihydroxy-5beta-cholanate + NADP+ <=> 3alpha,7alpha-Dihydroxy-12-oxo-5beta-cholanate + NADPH + H+

Compounds
  NADPH (C00005, C21H30N7O17P3)
  NADP+ (C00006, C21H29N7O17P3)
  H+ (C00080, H)
  3alpha,7alpha-Dihydroxy-12-oxo-5beta-cholanate (C01292, C24H38O5)
  3alpha,7alpha,12beta-Trihydroxy-5beta-cholanate (C04661, C24H40O5)

Substrate-product pairs
  NADPH / NADP+ (RC00001)
  3alpha,7alpha-Dihydroxy-12-oxo-5beta-cholanate / 3alpha,7alpha,12beta-Trihydroxy-5beta-cholanate (RC00127)

Enzymes
  12beta-hydroxysteroid dehydrogenase (EC 1.1.1.238)

Cross-references
  RHEA: 21427
